Early Phase of HIV Life Cycle

Organism: Homo sapiens
Source: Reactome R-HSA-162594; GO: viral process (GO:0016032)

Part of: HIV Life Cycle
Sub-pathways:
- Reverse Transcription of HIV RNA (followed by: Integration of provirus)
- Integration of provirus
- Binding and entry of HIV virion (followed by: Uncoating of the HIV Virion)
- Uncoating of the HIV Virion

In the early phase of HIV lifecycle, an active virion binds and enters a target cell mainly by specific interactions of the viral envelope proteins with host cell surface receptors. The virion core is uncoated to expose a viral nucleoprotein complex containing RNA and viral proteins. HIV RNA genome is reverse transcribed by the viral Reverse Transcriptase to form a cDNA copy, that gets inserted into host cell DNA. The viral Integrase enzyme is vital to carry out the integration of the viral cDNA into the host genome. The host DNA repair enzymes probably repair the breaks in DNA at the sites of integration.
References, PMID: 12091904

Steps, following the curated links (steps without a link are placed after those that make their inputs):

Step 1. Formation of RTC (Reverse Transcription Complex)
Reverse transcription complex is a transitory structure where reverse transcription takes place. Initially, it is likely identical to the RNA-protein complex found inside the virion core. Upon maturation, it may shed some HIV proteins (such as MA or Vpr) and incorporate cellular proteins (such as INI1 or PML).
Inputs: uncoated viral complex
Outputs: RTC (Reverse Transcription Complex) with RNA template + other viral genomic RNA (EMBL:AF033819) + NC + PR (Protease) (P04585) protein (gag-pol)
Compartment: cytosol
Where:
  uncoated viral complex = complex of HIV-1 RNA homodimer, REV (P04618) protein, tRNA-Lysine3, PPIA, VIF (P69723) protein, VPU (P05919) protein, p6 protein, 2 IN (Integrase) (P04585) protein (gag-pol), RT, VPR, NC, MA, PR (Protease) (P04585) protein (gag-pol)
  HIV-1 RNA homodimer = complex of 2 HIV-1 RNA template (EMBL:AF033819)
  p6 protein = any of p6 (P04585) protein (gag-pol), p6 (P04591) protein (gag)
  RT = complex of Reverse transcriptase/ribonuclease H (gag-pol), p51 (RT) (gag-pol)
  NC = any of NC (P04591) protein (gag), NC (P04585) protein (gag-pol)
  MA = any of MA (P04591) protein (gag), MA (P04585) protein (gag-pol)
  RTC (Reverse Transcription Complex) with RNA template = complex of VPU (P05919) protein, REV (P04618) protein, p6 protein, tRNA-Lysine3, 2 IN (Integrase) (P04585) protein (gag-pol), RT, VPR, PPIA, MA, HIV-1 RNA template (EMBL:AF033819), VIF (P69723) protein
References, PMID: 7687060, 16409631, 11264352, 10881997
Follows, from another pathway: Disassembly of viral capsid (in Uncoating of the HIV Virion)
Followed by: step 2

Step 2. Annealing of 3'-end of unwound transfer RNA primer with genomic RNA
Retroviruses use cellular tRNAs as primers for reverse transcription of the viral genomic RNA (Mak and Kleiman 1997). The primer tRNA is selectively packaged during assembly of retrovirus particles. In the case of HIV-1, lysine tRNAs are preferentially incorporated during retroviral packaging, and lysine tRNA 3, the specific isoacceptor form that serves as a primer for reverse transcription, anneals to the PBS (primer binding site) within the U5 region of the viral genomic RNA. This association appears to be mediated by the viral reverse transcriptase (RT) protein, possibly its "thumb" and "connection" domains (Jiang et al. 1993; Mak et al. 1994; Mishima and Steitz 1995).
Inputs: RTC (Reverse Transcription Complex) with RNA template + tRNA-Lysine3
Outputs: RTC with tRNA primer:RNA template
Compartment: cytosol
Where:
  RTC with tRNA primer:RNA template = complex of VPU (P05919) protein, REV (P04618) protein, p6 protein, 2 IN (Integrase) (P04585) protein (gag-pol), RT, VPR, PPIA, MA, HIV-1 RNA template:tRNA primer, VIF (P69723) protein
  HIV-1 RNA template:tRNA primer = complex of tRNA-Lysine3, HIV-1 RNA template (EMBL:AF033819)
References, PMID: 7511167, 7540137, 8497049, 9343157
Followed by: Reverse Transcription of HIV RNA
Leads on, in another pathway, to: Synthesis of minus strand strong stop DNA (-sssDNA) (in Minus-strand DNA synthesis)

Step 3. Removal of plus-strand flap and gap closure complete synthesis of linear duplex viral DNA
The fate of the discontinuous viral DNA duplex synthesized in the cytosol of an infected cell by HIV-1 reverse transcriptase is not entirely clear. Studies of some viral systems suggest that this discontinuous structure is required for passage of the viral duplex DNA into the nucleus while there are evidence contrary to this observation. Studies in vitro indicate that human nuclear flap endonuclease and DNA ligase can remove the flap and seal the plus-strand discontinuity in HIV-1 DNA (Miller et al. 1995; Rausch and Le Grice 2004; Rumbaugh et al. 1998), although role of flap is not yet clear.
Inputs: RTC with duplex DNA containing discontinuous plus strand flap
Outputs: RTC with integration competent viral DNA
Compartment: cytosol
Activators (+): LIG1 [nucleoplasm] | FEN1 [nucleoplasm]
Where:
  RTC with duplex DNA containing discontinuous plus strand flap = complex of VPU (P05919) protein, REV (P04618) protein, p6 protein, 2 IN (Integrase) (P04585) protein (gag-pol), RT, viral second strand DNA with plus sssDNA (discontinuous), VPR, minus sssDNA, PPIA, MA, minus strand DNA (extending), VIF (P69723) protein
  RTC with integration competent viral DNA = complex of VPU (P05919) protein, p6 protein, 2 IN (Integrase) (P04585) protein (gag-pol), RT, VPR, PPIA, MA, linear duplex viral DNA, REV (P04618) protein, VIF (P69723) protein
  linear duplex viral DNA = complex of viral plus strand DNA (full-length), viral minus strand DNA (full-length)
References, PMID: 7745750, 9786870, 15183342
Follows, from another pathway: Synthesis of full-length duplex viral DNA with a discontinuous plus strand (in Plus-strand DNA synthesis)
Leads on, in another pathway, to: Formation of RTC with integration competent viral DNA:BANF1:HMGA1:PSIP1 (in Integration of provirus)

Genes (sub-pathways included) (14): BANF1, CCR5, CD4, CXCR4, FEN1, HMGA1, KPNA1, LIG1, LIG4, PPIA, PSIP1, XRCC4, XRCC5, XRCC6
Human immunodeficiency virus 1 genes: EMBL:AF033819
HIV-1 M:B_HXB2R genes: env, gag, gag-pol, nef, rev, vif, vpr, vpu